Meglumine Antimoniate
Homo sapiens, Comparative Toxicogenomics Database, MeSH D000077485

Meglumine Antimoniate results in increased expression of mRNA:
- APAF1, BAK1, BAX, CASP3, CASP7, CASP9, HIF1A, TP53 (PMID 30599190)

Meglumine Antimoniate results in decreased expression of mRNA:
- BCL2, FLT1, KDR, NRP1, VEGFA (PMID 30599190)

Meglumine Antimoniate results in decreased expression of protein:
- PECAM1 (PMID 30599190)

Effects on cell and tissue processes:
- Meglumine Antimoniate results in increased apoptotic process, in Human Umbilical Vein Endothelial Cells (PMID 30599190)
- Meglumine Antimoniate results in decreased cell growth, in Human Umbilical Vein Endothelial Cells (PMID 30599190)
- Meglumine Antimoniate results in increased negative regulation of cell population proliferation, in Macrophages, Cell Line, Tumor (PMID 32112863)
- Meglumine Antimoniate results in decreased tube formation, in Human Umbilical Vein Endothelial Cells (PMID 30599190)
- Meglumine Antimoniate results in decreased wound healing, spreading of cells, in Human Umbilical Vein Endothelial Cells (PMID 30599190)
